A KEGG ortholog group

## Functional classification
  KEGG Orthology (KO) > Not Included in Pathway or Brite > Unclassified: metabolism > Enzymes with EC numbers
  Enzymes > 3. Hydrolases > 3.2  Glycosylases > 3.2.1  Glycosidases, i.e. enzymes that hydrolyse O- and S-glycosyl compounds > 3.2.1.139  this ortholog

This ortholog is alpha-glucuronidase.
KEGG ortholog K01235
Symbol: aguA
EC: 3.2.1.139

## Cross-references
  COG: COG3661
  GO: 0046559

## References
  Ruile P et al. Isolation and analysis of a gene encoding alpha-glucuronidase, an enzyme with a novel primary structure involved in the breakdown of xylan. Mol Microbiol 23:267-79 (1997) PMID:9044261
